A compound

Properties:
* Formula: C20H19NO4
* Exact mass: 337.1314
* Mol weight: 337.37

Classification:
* Lipids > PK  Polyketides > PK12 Flavonoids > PK1211 Flavones and Flavonols
* Phytochemical compounds > Flavonoids > Flavonoids > Flavones

This compound is Isoficine.
KEGG compound C10601
Also called: 4H-1-Benzopyran-4-one, 5,7-dihydroxy-6-(1-methyl-2-pyrrolidinyl)-2-phenyl-

Cross-references:
* CAS: 2255-62-1
* PubChem: 12784
* ChEBI: 6011
* LIPIDMAPS: LMPK12110159
* KNApSAcK: C00002346
* NIKKAJI: J94.589G
